MNXR203738: reaction in the MetaNetX namespace

Reaction: a 2'-deoxyribose 5'-monophosphate in double-stranded DNA (MNXM1563200) + 3,N(4)-ethenocytosine (MNXM8098) = a 3,N(4)-etheno-2'-deoxycytidine in double-stranded DNA (MNXM1563323) + H2O (WATER)
Not balanced or not checked.

The same reaction in each source database:
- Rhea 83571: a 3,N(4)-etheno-2'-deoxycytidine in double-stranded DNA + H2O = 3,N(4)-ethenocytosine + a 2'-deoxyribose 5'-monophosphate in double-stranded DNA
